SBML model, repository ICB-DCM/solverstudy: fisher1

Organism: Homo sapiens

Compartments: cytosol (size 2.69e-13) GO:0005829; nucleus (size 1.13e-13) GO:0005634

Species
- Active Calcineurin in cytosol: symbol Act_C_Cyt; in cytosol; initial 9.1e-06; UniProt P16298 PPP3CB; GO:0005955
- Active Calcineurin in nucleus: symbol Act_C_Nuc; in nucleus; initial 5.05e-05; UniProt P16298 PPP3CB; GO:0005955
- Calcium in Cytosol: symbol Ca_Cyt; in cytosol; initial 1; KEGG C00076; CHEBI:29108
- Calcium in Nucleus: symbol Ca_Nuc; in nucleus; initial 1; KEGG C00076; CHEBI:29108
- Inactive Calcineurin in cytosol: symbol Inact_C_Cyt; in cytosol; initial 0.0097108; UniProt P16298 PPP3CB; GO:0005955
- Inactive Calcineurin in nucleus: symbol Inact_C_Nuc; in nucleus; initial 0.049198; UniProt P16298 PPP3CB; GO:0005955
- NFAT Calcineurin complex in cytosol: symbol NFAT_Act_C_Cyt; in cytosol; initial 6.1e-06; GO:0005955; UniProt P16298 PPP3CB; UniProt O94916 NFAT5
- NFAT Calcineurin complex in nucleus: symbol NFAT_Act_C_Nuc; in nucleus; initial 0.0009477; GO:0005955; UniProt P16298 PPP3CB; UniProt O94916 NFAT5
- NFAT_Cyt: in cytosol; initial 0.0001101; UniProt O94916 NFAT5
- NFAT_Nuc: in nucleus; initial 0.0005219; UniProt O94916 NFAT5
- Phosphorylated NFAT Calcineurin complex in cytosol: symbol NFAT_Pi_Act_C_Cyt; in cytosol; initial 2.2e-06; GO:0005955; UniProt P16298 PPP3CB; UniProt O94916 NFAT5
- Phosphorylated NFAT Calcineurin complex in nucleus: symbol NFAT_Pi_Act_C_Nuc; in nucleus; initial 2.5e-06; GO:0005955; UniProt P16298 PPP3CB; UniProt O94916 NFAT5
- Phosphorylated NFAT in cytosol: symbol NFAT_Pi_Cyt; in cytosol; initial 0.0094397; UniProt O94916 NFAT5
- Phosphorylated NFAT in nucleus: symbol NFAT_Pi_Nuc; in nucleus; initial 0.0002272; UniProt O94916 NFAT5

Reactions
1. Calcineurin dpdnt NFAT dephosphorylation: Active Calcineurin in nucleus + Phosphorylated NFAT in nucleus <=> NFAT_Nuc + Active Calcineurin in nucleus
   rate = nucleus * (k1 * NFAT_Pi_Nuc - k2 * NFAT_Nuc)
   KEGG R00164, GO:0004723, GO:0004722, EC 3.1.3.16
2. Phosphorylated NFAT transport: Phosphorylated NFAT in cytosol <=> Phosphorylated NFAT in nucleus
   rate = cytosol * k3 * NFAT_Pi_Cyt - nucleus * k4 * NFAT_Pi_Nuc
   GO:0051533
3. NFAT Calcineurin complex disassembly: NFAT Calcineurin complex in cytosol <=> NFAT_Cyt + Active Calcineurin in cytosol
   rate = cytosol * (k15 * NFAT_Act_C_Cyt - k16 * NFAT_Cyt * Act_C_Cyt)
   GO:0043624
4. Calcineurin dpdnt NFAT dephosphorylation: Active Calcineurin in cytosol + Phosphorylated NFAT in cytosol <=> NFAT_Cyt + Active Calcineurin in cytosol
   rate = cytosol * (k1 * NFAT_Pi_Cyt - k2 * NFAT_Cyt)
   GO:0004723, GO:0004722, EC 3.1.3.16
5. Calcineurin activation: Inactive Calcineurin in cytosol + 3 Calcium in Cytosol <=> Active Calcineurin in cytosol
   rate = cytosol * (k19 * Inact_C_Cyt * Ca_Cyt^3 - k20 * Act_C_Cyt)
   GO:0005509
6. Calcineurin activation: Inactive Calcineurin in nucleus + 3 Calcium in Nucleus <=> Active Calcineurin in nucleus
   rate = nucleus * (k19 * Inact_C_Nuc * Ca_Nuc^3 - k20 * Act_C_Nuc)
   GO:0005509
7. Inactive Calcineurin transport: Inactive Calcineurin in cytosol <=> Inactive Calcineurin in nucleus
   rate = cytosol * k5 * Inact_C_Cyt - nucleus * k6 * Inact_C_Nuc
   GO:0015031
8. Calcium transport: Calcium in Cytosol <=> Calcium in Nucleus
   rate = cytosol * k21 * Ca_Cyt - nucleus * k22 * Ca_Nuc
   GO:0006816
9. Phosphorylated NFAT Calcineurin complex transport: Phosphorylated NFAT Calcineurin complex in cytosol <=> Phosphorylated NFAT Calcineurin complex in nucleus
   rate = cytosol * k7 * NFAT_Pi_Act_C_Cyt - nucleus * k8 * NFAT_Pi_Act_C_Nuc
   GO:0051533
10. NFAT Calcineurin complex formation: NFAT_Nuc + Active Calcineurin in nucleus <=> NFAT Calcineurin complex in nucleus
   rate = nucleus * (k16 * NFAT_Nuc * Act_C_Nuc - k15 * NFAT_Act_C_Nuc)
   GO:0051525
11. NFAT transport: NFAT_Nuc <=> NFAT_Cyt
   rate = nucleus * k18 * NFAT_Nuc - cytosol * k17 * NFAT_Cyt
   GO:0051532
12. Active Calcineurin transport: Active Calcineurin in nucleus <=> Active Calcineurin in cytosol
   rate = nucleus * k6 * Act_C_Nuc - cytosol * k5 * Act_C_Cyt
   GO:0015031
13. NFAT Calcineurin complex phosphorylation: NFAT Calcineurin complex in nucleus <=> Phosphorylated NFAT Calcineurin complex in nucleus
   rate = nucleus * (k14 * NFAT_Act_C_Nuc - k13 * NFAT_Pi_Act_C_Nuc)
   GO:0006468
14. Phosphorylated NFAT Calcineurin complex disassembly: Phosphorylated NFAT Calcineurin complex in nucleus <=> Phosphorylated NFAT in nucleus + Active Calcineurin in nucleus
   rate = nucleus * (k12 * NFAT_Pi_Act_C_Nuc - k11 * NFAT_Pi_Nuc * Act_C_Nuc)
   GO:0043624
15. NFAT Calcineurin complex transport: NFAT Calcineurin complex in nucleus <=> NFAT Calcineurin complex in cytosol
   rate = nucleus * k10 * NFAT_Act_C_Nuc - cytosol * k9 * NFAT_Act_C_Cyt
   GO:0051532
16. NFAT Calcineurin complex phosphorylation: NFAT Calcineurin complex in cytosol <=> Phosphorylated NFAT Calcineurin complex in cytosol
   rate = cytosol * (k14 * NFAT_Act_C_Cyt - k13 * NFAT_Pi_Act_C_Cyt)
   GO:0006468
17. Phosphorylated NFAT Calcineurin complex disassembly: Phosphorylated NFAT Calcineurin complex in cytosol <=> Phosphorylated NFAT in cytosol + Active Calcineurin in cytosol
   rate = cytosol * (k12 * NFAT_Pi_Act_C_Cyt - k11 * NFAT_Pi_Cyt * Act_C_Cyt)
   GO:0043624

Parameters
k1 = 2.56e-05; k10 = 0.005; k11 = 6.63; k12 = 0.00168; k13 = 0.5; k14 = 0.00256; k15 = 0.00168; k16 = 6.63; k17 = 0.0015; k18 = 0.00096; k19 = 1; k2 = 0.00256
k20 = 1; k21 = 0.21; k22 = 0.5; k3 = 0.005; k4 = 0.5; k5 = 0.0019; k6 = 0.00092; k7 = 0.005; k8 = 0.5; k9 = 0.5